Lysine degradation; rn01120 Microbial metabolism in diverse environments in Acinetobacter baumannii ATCC 19606 = CIP 70.34 = JCM 6841
Subsystem of Curated model of A. baumannii ATCC 19606 (BioModels MODEL2406250008), a genome-scale metabolic model of Acinetobacter baumannii ATCC 19606 = CIP 70.34 = JCM 6841. It holds 1 reaction and 2 genes.

- L-Lysine + Oxygen + NADPH + H+ => N6-Hydroxy-L-lysine + NADP+ + H2O in the cytoplasm. L-lysine,NADPH:oxygen oxidoreductase (6-hydroxylating) (EC 1.14.13.59), encoded by PROKKA_02169 or PROKKA_03032.

Genes: PROKKA_02169, PROKKA_03032